hsa-let-7f-1-3p
Homo sapiens, DIANA-TarBase

Experimentally supported targets (72):
- ADNP (activity dependent neuroprotector homeobox)
- IRS2 (insulin receptor substrate 2)
- RAB21 (RAB21, member RAS oncogene family)
- OLFM4 (olfactomedin 4)
- KBTBD6 (kelch repeat and BTB domain containing 6)
- ERAP1 (endoplasmic reticulum aminopeptidase 1)
- UBR3 (ubiquitin protein ligase E3 component n-recognin 3)
- SAMD8 (sterile alpha motif domain containing 8)
- PHC3 (polyhomeotic homolog 3)
- CSNK1A1 (casein kinase 1 alpha 1)
- COL5A2 (collagen type V alpha 2 chain)
- ACTR3 (actin related protein 3)
- DCUN1D4 (defective in cullin neddylation 1 domain containing 4)
- PTER (phosphotriesterase related)
- FMNL2 (formin like 2)
- FAM3C (FAM3 metabolism regulating signaling molecule C)
- SRP72 (signal recognition particle 72)
- ELK4 (ETS transcription factor ELK4)
- NCKAP1 (NCK associated protein 1)
- POU2F1 (POU class 2 homeobox 1)
- SYT16 (synaptotagmin 16)
- ZNF443 (zinc finger protein 443)
- BHLHE40 (basic helix-loop-helix family member e40)
- HSPA13 (heat shock protein family A (Hsp70) member 13)
- RUNX1 (RUNX family transcription factor 1)
- MSL2 (MSL complex subunit 2)
- VDAC2 (voltage dependent anion channel 2)
- CLSTN1 (calsyntenin 1)
- AK4 (adenylate kinase 4)
- ZNF367 (zinc finger protein 367)
- GOLM2 (golgi membrane protein 2)
- RHOBTB3 (Rho related BTB domain containing 3)
- TTC33 (tetratricopeptide repeat domain 33)
- CCDC91 (coiled-coil domain containing 91)
- RTF1 (RTF1 homolog, Paf1/RNA polymerase II complex component)
- NUFIP2 (nuclear FMR1 interacting protein 2)
- APP (amyloid beta precursor protein)
- CCL7 (C-C motif chemokine ligand 7)
- ZC3H12C (zinc finger CCCH-type containing 12C)
- SYNCRIP (synaptotagmin binding cytoplasmic RNA interacting protein)
- GPR176 (G protein-coupled receptor 176)
- GLS (glutaminase)
- ARID5B (AT-rich interaction domain 5B)
- ZNF207 (zinc finger protein 207)
- ID1 (inhibitor of DNA binding 1)
- EPM2AIP1 (EPM2A interacting protein 1)
- ZNF107 (zinc finger protein 107)
- FSCN1 (fascin actin-bundling protein 1)
- ZNF736 (zinc finger protein 736)
- KBTBD8 (kelch repeat and BTB domain containing 8)
- TSC22D1 (TSC22 domain family member 1)
- ARF3 (ARF GTPase 3)
- LYSMD2 (LysM domain containing 2)
- ZFR2 (zinc finger RNA binding protein 2)
- EFR3A (EFR3 homolog A)
- SELENOT (selenoprotein T)
- RPRD1A (regulation of nuclear pre-mRNA domain containing 1A)
- SLFN5 (schlafen family member 5)
- MAX (MYC associated transcriptional regulator X)
- PTGS2 (prostaglandin-endoperoxide synthase 2)
- KLF6 (KLF transcription factor 6)
- ULK1 (unc-51 like autophagy activating kinase 1)
- ARFGEF2 (ARF guanine nucleotide exchange factor 2)
- ATXN1L (ataxin 1 like)
- OGA (O-GlcNAcase)
- PPP3CA (protein phosphatase 3 catalytic subunit alpha)
- LARP4B (La ribonucleoprotein 4B)
- NSD1 (nuclear receptor binding SET domain protein 1)
- IBTK (inhibitor of Bruton tyrosine kinase)
- KDELR2 (KDEL endoplasmic reticulum protein retention receptor 2)
- DAAM1 (dishevelled associated activator of morphogenesis 1)
- OTUD4 (OTU deubiquitinase 4)
